Organism: Streptomycetaceae
Source: RegPrecise 3
Regulator type: Transcription factor
Regulation mode: repressor
Genomes: Streptomyces coelicolor A3(2) (6 genes); Streptomyces avermitilis MA-4680 (4 genes); Streptomyces griseus subsp. griseus NBRC 13350 (3 genes); Streptomyces scabiei 87.22 (3 genes)
Most common sites: ATCTGACAACGTTGTCCAGG, CCTGGACAACGTTGTCAGAT, GCGGGACAACGTTGTCAGGT, ATTTGACAACGTTGTCCCAC, GCTTGACAACGTTGTCCACC, AGTTGACAACGTTGTCCATT

Regulated gene orthologs, most conserved first:
- manR (Predicted mannoside utilization transcriptional regulator, LacI family): 4 of 4 genomes (SCO1078, SAV_1477, SGR_6529, SCAB_82731)
- manK (Predicted mannokinase, ROK family): 4 of 4 genomes (SCO1077, SAV_1476, SGR_6530, SCAB_82741)
- manA (Alpha-1,2-mannosidase): 3 of 4 genomes (SCO6004, SAV_2252, SGR_1503)
- SCO1079 (Conserved hypothetical protein): 2 of 4 genomes (SCO1079, SCAB_82721)
- manA2 (secreted beta-mannosidase): 1 of 4 genomes (SCO6234)
- SCO6428 (putative secreted protein): 1 of 4 genomes (SCO6428)
- manA3 (Alpha-1,2-mannosidase): 1 of 4 genomes (SAV_2253)

Regulog: ManR - Streptomycetaceae
Biological process: Mannosides utilization; Mannose utilization
Effector: Mannose
Regulator family: LacI
